Reaction: cholesterol + Phosphatidylcholine = Cholesterol ester + Lysophosphatidylcholine
Not balanced or not checked.
Compounds:
- cholesterol (MNXM726122; chebi:16113), C27H46O, charge 0, SMILES CC(C)CCC[C@@H](C)[C@H]1CC[C@H]2[C@@H]3CC=C4C[C@@H](O)CC[C@]4(C)[C@H]3CC[C@]12C
- Phosphatidylcholine (MNXM726694; biggM:pchol_cho), C10H18NO8P*2, charge 0, SMILES [*]C(=O)OCC(COP(=O)([O-])OCC[N+](C)(C)C)OC([*])=O
- Cholesterol ester (MNXM740184; biggM:xolest2_cho), C28H45O2*, charge 0, SMILES [*]C(=O)O[C@H]1CC[C@@]2(C)C(=CC[C@H]3[C@@H]4CC[C@H]([C@H](C)CCCC(C)C)[C@@]4(C)CC[C@@H]32)C1
- Lysophosphatidylcholine (MNXM96656; biggM:lpchol_cho)

The same reaction in each source database:
- BiGG: Lysophosphatidylcholine + Cholesterol ester = Chsterol c + Phosphatidylcholine

Names: Lecithin-cholesterol acyltransferase

Source identifiers: BiGG LCAT1e_cho
MetaNetX MNXR101021
